Possible Homo sapiens genes, matched automatically to the figure's text: SLC5A3, IKBKG, IARS1, IRS1, IRS2, IRS4, PIK3CA, PIK3CB, PIK3CD, PIK3CG, PIK3R3, PIK3R4, PIK3R5, PIK3R6, PIK3R1, PIK3R2, AKT1, AKT2, AKT3, GSK3A, GSK3B, PRRT2, PRKCA, PRKCB, PRKCD, PRKCE, PRKCG, PRKCH, PRKCI, PRKCQ, PRKCZ, PRKD3, ATP8A2

Caption: a IMPase and IPP in the PI-Cycle. Lithium inhibits the activity of the PI-cycle in 2 areas: inositol monophosphatase (IMPase) and inositol polyphosphate-1-phosphatase (IIPase), thereby limiting the turnover rate of PIP2 available for PI3K signaling. b GSK3. Lithium inhibits GSK3 directly through uncompetitive inhibition of binding of the GSK3 cofactor magnesium and indirectly through activation of Akt. c PKC. Lithium acts to inhibit PKC translocation from the cytosol to the cell membrane. d SMIT. Lithium indirectly inhibits the activity and expression of SMIT, possibly through primary effects on the PI-Cycle. Li with an asterisk (*) indicates an indirect target of lithium. Li Lithium, IRS insulin receptor substrate, RTK tyrosine kinase adapter molecules, DAG diacylglycerol, PKC protein kinase C, SMIT sodium myo-inositol transporter, IMPase inositol monophosphatase, IPPase inositol polyphosphatase, IP1 inositol (1) phosphate, IP2 inositol bisphosphate, IP3 inositol (1,4,5) triphosphate, PI phophotidylinositol, PIP phosphatidylinositide phosphate, PI3K phosphatidylinositol 3-kinase, PIP2 phosphatidylinositol 4,5 bisphosphonate; PIP3 phosphatidylinositol 3,4,5 triphosphate, Akt protein Kinase B, GSK3 glycogen synthase kinase-3.
Paper: Insulin signaling as a therapeutic mechanism of lithium in bipolar disorder. Iain H. Campbell, et al. Transl Psychiatry. 2022;12:350. PMC9424309, F1
Pathway figure: Direct and indirect targets of lithium which play a role in the PI3K/Akt insulin signaling pathway
